PcbC, Isopenicillin N synthase (MITE MITE0000249; uniprot UPI0000168962, genpept ABA70583.1)

Organism: Penicillium chrysogenum
Cluster: penicillin (MIBiG BGC0000404)
Cofactors: Fe
Catalyzes the formation of the beta-lactam ring in the biosynthetic pathway of penicillin and related antibiotics.

Reaction 1: cyclization. Cyclization of the ACV substrate to isopenicillin N in the biosynthetic pathway of beta-lactam antibiotics
  CC(C)[C@@H](NC(=O)[C@H](CS)NC(=O)CCC[C@H](N)C(=O)O)C(=O)O => CC1(C)SC2[C@H](NC(=O)CCC[C@H](N)C(=O)O)C(=O)N2[C@H]1C(=O)O (Cyclization of δ-(L-α-aminoadipoyl)-L-cysteinyl-D-valine (LLD-ACV) tripeptide to isopenicillin N.) [intermediate]
  reaction SMARTS: [#6:1]-[#6:2](\[#6@:4](-[#6:22](=[#8:24])-[#8:23])-[#7:5]-[#6:6](/[#6@@:8](-[#7:11]-[#6:12](-[#6:14]-[#6:15]-[#6:16]-[#6@@:17](-[#6:19](=[#8:21])-[#8:20])/[#7:18])=[#8:13])-[#6:9]-[#16:10])=[#8:7])-[#6:3]>>[#6:3]-[#6:2]1(-[#16:10]-[#6:9]2-[#7:5](-[#6:6](/[#6@:8]-2-[#7:11]-[#6:12](-[#6:14]-[#6:15]-[#6:16]-[#6@@:17](-[#6:19](=[#8:21])-[#8:20])/[#7:18])=[#8:13])=[#8:7])-[#6@:4]\1-[#6:22](=[#8:24])-[#8:23])-[#6:1]
  Rhea 22428, EC 1.21.3.1
  evidence: Heterologous expression; doi:10.1038/ncomms15202, doi:10.1038/nbt0190-39

References: doi:10.1038/ncomms15202, doi:10.1038/nbt0190-39